# Lats2 (large tumor suppressor 2)

Organism: Mus musculus
Source: PhosphoSitePlus regulatory sites

Modified sites with a known effect (1):
- S830 phosphorylation: HQRCLAHsLVGTPNY | domain Pkinase | function: enzymatic activity, induced | process: cell growth, altered | PMID 12853976

Protein type: EC 2.7.11.1; KINASE; Kinase, protein; Nuclear receptor co-regulator; Protein kinase, AGC; Protein kinase, Ser/Thr (non-receptor); Tumor suppressor
UniProt: Q7TSJ6
